SynGO synapse annotation of Stat3
Organism: Rattus norvegicus
Type: Gene Ontology causal activity model
Rationale: Authors show that induction of NMDAR-LTD by low-frequency stimulation (900stimuli at 1Hz) at CA1 synapses requires STAT3. To test this, they used pharmacological blockade of STAT3 by application of two different compounds, Stattic and STA-21, and a sh-RNA-mediated downregulation of STAT3 protein levels. In both scenarios, NMDAR-LTD induction is prevented, which suggests the involvement of STAT3 in NMDAR-LTD.. Experimental description: From M&M: -Hippocampal organotypic slices were prepared from 8-day-old Wistar rats. -shRNAs against rat STAT3 were synthesized.
Gene products: Stat3

Annotated activities:
1. activity of Stat3 [PMID 22284190]
   part of: modulation of chemical synaptic transmission (occurs in Schaffer collateral - CA1 synapse) [PMID 22284190]
2. activity of Stat3 [PMID 22284190]
   part of: modulation of chemical synaptic transmission (occurs in glutamatergic synapse (part of hippocampal formation)) [PMID 22284190]